Automatic matches of the figure's words to Homo sapiens gene names (unchecked): TLR4, MYD88, IRAK1, TRAF6, NLRP12, TNF, TRAF3, IRF3, TLR3, TRIM25, TLR7, MAVS, CASP1, IL1B

Caption: NLRP12 acts in innate immune signaling in a pathogen-specific manner. (A) NLRP12 negatively regulates inflammatory signaling by suppressing canonical and non-canonical NFκB signaling and the MAPK/ERK signaling pathway in bone marrow-derived macrophages (BMDMs)002E (B) NLRP12 associates with TRIM25 to reduce polyubiquitination and inhibit the RIG-I-mediated IFN response during VSV infection. (C) The NLRP12 inflammasome can drive caspase-1 activation and IL-1β and IL-18 release in BMDMs during infection with Yersinia pestis and Plasmodium chabaudi.
Paper: NLRP12 in Innate Immunity and Inflammation. Shraddha Tuladhar, et al. Mol Aspects Med. ;76:100887-100887. PMC9375713, F2
Pathway figure: NLRP12 in Innate Immunity and Inflammation
